TAT (Homo sapiens): relations recorded in Recon X
These relations were computed from reaction records, so a cited paper may support only one of the underlying steps.

TAT catalyses a step that follows the step catalysed by ABAT [PMID 1973834, 6128088, 7721088, 7999802, 10407778, 15304357]; ACO1 [PMID 1973834, 8087205]; ACO2 [PMID 1973834, 8087205]; ACSS1 [PMID 1286669, 1973834, 2211729]; ACSS2 [PMID 1286669, 1973834, 2211729]; ALDH4A1 [PMID 454616, 1973834, 2088925, 8621661, 9700195, 15663181]; BCAT2 [PMID 1973834, 6933702, 9165094]; FASN [PMID 1973834, 4424886, 4441366, 5099217, 8329439, 10585886 and 3 more]; GLUD2 [PMID 1973834, 3368458, 12324473]; GOT2 [PMID 754189, 1973834, 3346220, 6930651, 15189131, 15849464]; IDH1 [PMID 1973834, 6128088, 7999802, 9866202, 10521434, 11083877 and 5 more]; IDH2 [PMID 11969, 1973834, 6128088, 7999802, 8187868, 9866202 and 2 more]; IDH3A [PMID 1973834, 10601238, 14555658]; IDH3B [PMID 1973834, 10601238, 14555658]; IDH3G [PMID 1973834, 10601238, 14555658]; MAN1C1 [PMID 319948, 894284, 1973834, 3003502, 4436326, 5114531]; OAT [PMID 1973834, 9514741]; SLC25A11 [PMID 1973834, 4687397, 8597574, 14598172, 16602095, 16640556 and 4 more]; SLC25A12 [PMID 1973834, 14598172]; SLC25A13 [PMID 1973834, 14598172]; SLC25A18 [PMID 1973834, 14598172]; SLC25A21 [PMID 1973834, 11083877, 16602095, 16640556, 21153519]; SLC25A22 [PMID 1973834, 14598172].
TAT catalyses a step that precedes the step catalysed by ABAT [PMID 1973834, 6128088, 7721088, 7999802, 10407778, 15304357]; ABCD1 [PMID 1973834, 14598172]; ACO1 [PMID 1973834, 8087205]; ACO2 [PMID 1973834, 8087205]; ACSS1 [PMID 1286669, 1973834, 2211729]; ACSS2 [PMID 1286669, 1973834, 2211729]; ALDH18A1 [PMID 1973834, 10037775]; ALDH4A1 [PMID 454616, 1973834, 2088925, 15663181]; BCAT2 [PMID 1973834, 6933702, 9165094]; DLD [PMID 1542694, 1973834]; DLST [PMID 1542694, 1973834]; FASN [PMID 1973834, 4424886, 4441366, 5099217, 8329439, 10585886 and 3 more]; FPGS [PMID 1409616, 1973834, 6128088, 7999802, 8662720, 10777604 and 3 more]; GLUD2 [PMID 1973834, 3368458, 12324473]; GOT2 [PMID 754189, 1973834, 3346220, 6930651, 15189131, 15849464]; IDH1 [PMID 1973834, 9866202, 16489927]; IDH2 [PMID 1973834, 8187868, 9866202, 12234803, 16489927]; NAGS [PMID 1973834, 6128088, 7126172, 7999802, 12459178]; OAT [PMID 1973834, 9514741]; OGDH [PMID 1542694, 1973834]; PDHX [PMID 1542694, 1973834]; SLC25A11 [PMID 1973834, 14598172]; SLC25A12 [PMID 1973834, 10369257, 10642534, 11566871, 12602510, 14598172 and 7 more]; SLC25A13 [PMID 1973834, 10369257, 10642534, 11566871, 12602510, 14598172 and 7 more]; SLC25A18 [PMID 1973834, 11897791, 14598172, 15592994, 16602095, 16640556 and 2 more].
TAT catalyses a step that precedes the step catalysed by SLC25A21 [PMID 1973834, 11083877]; SLC25A22 [PMID 1973834, 11897791, 14598172, 15592994, 16602095, 16640556 and 2 more].
TAT controls consumption of 2-oxoglutarate(2-) [PMID 1973834, 6128088, 7999802, 16602095, 16640556, 21153519]; 3-(4-hydroxyphenyl)pyruvate [PMID 1973834]; L-glutamate(1-) [PMID 1973834]; L-phenylalanine; L-tyrosine [PMID 1973834]; keto-phenylpyruvate.
TAT controls production of 2-oxoglutarate(2-) [PMID 1973834]; 3-(4-hydroxyphenyl)pyruvate [PMID 1973834, 6128088, 7999802, 16602095, 16640556, 21153519]; L-glutamate(1-) [PMID 1973834, 6128088, 7999802, 16602095, 16640556, 21153519]; L-phenylalanine; L-tyrosine [PMID 1973834]; keto-phenylpyruvate.